Organism: Homo sapiens

Regulation collected from pathway and interaction resources:
1. AR (Androgen receptor) regulates transcription of [this gene product] [HTRIdb; PMID 20610535]
2. Binding partners, no direction known: CDK16 [HINT, IntAct, Lit-BM-17; PMID 22184064, 25852190, 26496610, 32707033, 33961781, 26186194]

Intercellular roles and location: intracellular, plasma membrane

Target: CCNYL1
Identifier: Q8N7R7
Protein name: Cyclin-Y-like protein 1